Organism: Homo sapiens
Source: CollecTRI2
Regulator class: DNA-binding transcription factor
Content: signed links from curated resources and from text mining of abstracts (ExTRI2); counts in brackets are statements of an increase or a decrease

Activated targets (3):
- CDK6 (cyclin dependent kinase 6): ExTRI2; PMID 34144060
- AURKA (aurora kinase A): ExTRI2; PMID 35280721, 38023237
- PIK3CA (phosphatidylinositol-4,5-bisphosphate 3-kinase catalytic subunit alpha): ExTRI2; PMID 34144060

Repressed targets (8):
- CDKN1A (cyclin dependent kinase inhibitor 1A): ExTRI2; PMID 34144060
- CASP3 (caspase 3): ExTRI2; PMID 34144060
- DCTN6 (dynactin subunit 6): ExTRI2; PMID 34144060
- CASP8 (caspase 8): ExTRI2; PMID 34144060
- EGFR (epidermal growth factor receptor): ExTRI2; PMID 36453023
- BAX (BCL2 associated X, apoptosis regulator): ExTRI2; PMID 34144060
- MAPK9 (mitogen-activated protein kinase 9): ExTRI2; PMID 34144060
- FAS (Fas cell surface death receptor): ExTRI2; PMID 34144060

Targets with no sign in the literature, given a negative sign by the database's default rules (3):
- PSMB8 (proteasome 20S subunit beta 8): ExTRI2; PMID 37272200
- CDK1 (cyclin dependent kinase 1): ExTRI2; PMID 35927248
- ANKHD1 (ankyrin repeat and KH domain containing 1): ExTRI2; PMID 32464549

Regulator: ZNF655 (zinc finger protein 655)
